a cis,cis-delta19,31-C50:2-[acp] (cpd28415) in ModelSEED biochemistry

formula C64H120N3O9PR2S, charge 0; SMILES *[NH2+][C@@H](COP(=O)([O-])OCC(C)(C)[C@@H](O)C(=O)NCCC(=O)NCCSC(=O)CCCCCCCCCCCCCCCCC/C=C\CCCCCCCCCC/C=C\CCCCCCCCCCCCCCCCCC)C(*)=O

Synonyms: cis-cis-D19-31-C50-2-ACPs

MetaCyc cis-cis-D19-31-C50-2-ACPs

Formed in:
- NADH + H+ + a trans-delta2-cis,cis-delta19,31-C50:3-[acp] <=> NAD + a cis,cis-delta19,31-C50:2-[acp] (rxn26537, EC 1.3.1.10)
Consumed in:
- a cis,cis-delta19,31-C50:2-[acp] <=> a C52-alpha-meroacyl-[acp] (rxn26659, EC 2.1.1.-)
- 2 S-Adenosyl-L-methionine + a cis,cis-delta19,31-C50:2-[acp] <=> 2 S-Adenosyl-homocysteine + 2 H+ + a C52-alpha-meroacyl-[acp] (rxn44079)